One subsystem of OptFlux repository model iAI549, a genome-scale metabolic model of an organism that the file does not name: 8 reactions and 12 genes.

reaction | equation | compartment | EC | gene rule | PMID
4 aminobutyrate transaminase | 4 Aminobutanoate + 2 Oxoglutarate -> L Glutamate + Succinic semialdehyde | cytosol | 2.6.1.19 | 333 | -
acetyl CoA synthetase | Acetate + ATP + Coenzyme A -> Acetyl CoA + AMP + Diphosphate | cytosol | 6.2.1.1 | 323 | -
UTP glucose 1 phosphate uridylyltransferase | D Glucose 1 phosphate + H + UTP <-> Diphosphate + UDPglucose | cytosol | 2.7.7.9 | 121 or 122 | -
UDPglucose 4 epimerase | UDPglucose <-> UDPgalactose | cytosol | 5.1.3.2 | 476 or 346 or 475 or 477 | -
pyruvate formate lyase | Coenzyme A + Pyruvate -> Acetyl CoA + Formate | cytosol | - | 422 | -
Propionyl CoA carboxylase | ATP + Bicarbonate + Propanoyl CoA -> ADP + H + S Methylmalonyl CoA + Phosphate | cytosol | 6.4.1.3 | 92 | -
Tagatose bisphosphate aldolase | D Tagatose 1 6 biphosphate <-> Dihydroxyacetone phosphate + Glyceraldehyde 3 phosphate | cytosol | 4.1.2.40 | 354 | -
xylose isomerase | D Fructose -> D Glucose | cytosol | 5.3.1.5 | 299 | -

Genes: 333, 323, 121, 122, 422, 92, 354, 476, 346, 475, 477, 299

Subsystem: Carbohydrate Metabolism